Regulon: ArgR regulon
Organism: Bifidobacterium angulatum DSM 20098
Source: RegPrecise 3
Regulator type: Transcription factor
Regulation mode: repressor (activator)
Size: 8 genes in 2 operons
Method: comparative genomics reconstruction; positions are relative to the first gene's start codon
Biological process: Arginine biosynthesis
Effector: Arginine
Regulator family: ArgR
Regulator locus tag: BIFANG_01040
Regulog: ArgR - Bifidobacteriaceae

Regulated operons:
- argC-argJ-argB-argD-argF-argR. Site: CTGCATAATTATGCAT at -65 (score 5.8). Genes: argC (BIFANG_01035): N-acetyl-gamma-glutamyl-phosphate reductase (EC 1.2.1.38); argJ (BIFANG_01036): Glutamate N-acetyltransferase (EC 2.3.1.35) / N-acetylglutamate synthase (EC 2.3.1.1); argB (BIFANG_01037): Acetylglutamate kinase (EC 2.7.2.8); argD (BIFANG_01038): Acetylornithine aminotransferase (EC 2.6.1.11) / N-succinyl-L,L-diaminopimelate aminotransferase (EC 2.6.1.17); argF (BIFANG_01039): Ornithine carbamoyltransferase (EC 2.1.3.3); argR (BIFANG_01040): Arginine metabolism transcriptional regulator ArgR, ArgR family.
- argG-argH. Sites: GTGCATAAATATACGC at -62 (score 4.9); CTGTATATACTTGCAT at -42 (score 4.4). Genes: argG (BIFANG_01042): Argininosuccinate synthase (EC 6.3.4.5); argH (BIFANG_01043): Argininosuccinate lyase (EC 4.3.2.1).
